Curated chemical-gene interactions, Comparative Toxicogenomics Database
Organism: Rattus norvegicus

Interactions in context:
- the compound inhibits the reaction [SLC5A5 protein results in increased uptake of Iodides] (PMID 32065294)

Effects on cell and tissue processes:
- the compound inhibits the reaction [[SLC5A5 protein results in increased positive regulation of iodide transport] which results in increased uptake of Iodides], in Thyroid Gland, Thyroid Epithelial Cells, Cell Line (PMID 32065294)
- [Elacridar results in decreased transepithelial transport] which results in decreased transport of the compound, in Blood-Brain Barrier (PMID 26995013)
- [valspodar results in decreased transepithelial transport] which results in decreased transport of the compound, in Blood-Brain Barrier (PMID 26995013)

Compound: methoxyfenozide (MeSH C406712)
